RHEA:47152: 2,5-dioxopentanoate + NAD(+) + H2O = 2-oxoglutarate + NADH + 2 H(+)

Participants:
- 2,5-dioxopentanoate: CHEBI:58136; formula C5H5O4, charge -1; SMILES O=CCCC(=O)C(=O)[O-]
- NAD(+) [NAD(1−)]: CHEBI:57540; formula C21H26N7O14P2, charge -1; SMILES NC(=O)c1ccc[n+]([C@@H]2O[C@H](COP(=O)([O-])OP(=O)([O-])OC[C@H]3O[C@@H](n4cnc5c(N)ncnc54)[C@H](O)[C@@H]3O)[C@@H](O)[C@H]2O)c1
- H2O [water]: CHEBI:15377; formula H2O, charge 0; SMILES O
- 2-oxoglutarate [2-oxoglutarate(2−)]: CHEBI:16810; formula C5H4O5, charge -2; SMILES O=C([O-])CCC(=O)C(=O)[O-]
- NADH [NADH(2−)]: CHEBI:57945; formula C21H27N7O14P2, charge -2; SMILES NC(=O)C1=CN([C@@H]2O[C@H](COP(=O)([O-])OP(=O)([O-])OC[C@H]3O[C@@H](n4cnc5c(N)ncnc54)[C@H](O)[C@@H]3O)[C@@H](O)[C@H]2O)C=CC1
- 2 x H(+) [hydron]: CHEBI:15378; formula H, charge 1; SMILES [H+]
Reaction SMILES (left to right): [H]C(=O)CCC(=O)C(=O)[O-].NC(=O)C1=CC=C[N+]([C@@H]2O[C@H](COP(=O)([O-])OP(=O)([O-])OC[C@H]3O[C@@H](N4C=NC5=C4N=CN=C5N)[C@H](O)[C@@H]3O)[C@@H](O)[C@H]2O)=C1.[H]O[H]>>O=C([O-])CCC(=O)C(=O)[O-].NC(=O)C1=CN([C@@H]2O[C@H](COP(=O)([O-])OP(=O)([O-])OC[C@H]3O[C@@H](N4C=NC5=C4N=CN=C5N)[C@H](O)[C@@H]3O)[C@@H](O)[C@H]2O)C=CC1.[H+].[H+]
Status: approved, chemically balanced.
Gene Ontology function: GO:0044104 2,5-dioxovalerate dehydrogenase (NAD+) activity
Cross-references: MetaCyc RXN-8775; KEGG R11768
Specific form of: an aldehyde + NAD(+) + H2O = a carboxylate + NADH + 2 H(+) (RHEA:16185)

Enzymes curated in Swiss-Prot (6 proteins, 4 organisms):
- Azospirillum brasilense: LhpG, Alpha-ketoglutaric semialdehyde dehydrogenase 3 (Q08IB7; experimental; PMID:17202142); Alpha-ketoglutaric semialdehyde dehydrogenase 2 (Q08IC0; experimental; PMID:17202142); araE, Alpha-ketoglutaric semialdehyde dehydrogenase 1 (Q1JUP4; experimental; PMID:16835232)
- Bacillus subtilis (strain 168): gucD, Alpha-ketoglutaric semialdehyde dehydrogenase (P42236; experimental; PMID:17202142)
- Pseudomonas aeruginosa (strain ATCC 15692 / DSM 22644 / CIP 104116 / JCM 14847 / LMG 12228 / 1C / PRS 101 / PAO1): PA2217, Alpha-ketoglutaric semialdehyde dehydrogenase (Q9I1Q0; experimental; PMID:24831290)
- Cupriavidus necator (strain ATCC 17699 / DSM 428 / KCTC 22496 / NCIMB 10442 / H16 / Stanier 337) (Ralstonia eutropha): kgsD, Alpha-ketoglutaric semialdehyde dehydrogenase (Q0K4R1; physiological direction left-to-right; by similarity; PMID:31917558)

Literature: PMID:24831290, PMID:31917558, PMID:16835232
